# Fluphenazine
KEGG compound C07010

[Properties]
- Formula: C22H26F3N3OS
- Exact mass: 437.1749
- Mol weight: 437.52

[Classification]
- Prodrugs [br08324.html]

[Comment]
- Same as: D07977

[Cross-references]
- CAS: 69-23-8
- PubChem: 9223
- NIKKAJI: J4.863A
